MNXR171199: plant 4,4-dimethylsterol C-4alpha-methyl-monooxygenase

Reaction: 4alpha-carboxy-4beta,14alpha-dimethyl-9beta,19-cyclo-5alpha-ergost-24(24(1))-en-3beta-ol + 6 Fe(III)-[cytochrome b5] + 4 H2O = 6 Fe(II)-[cytochrome b5] + 24-methylenecycloartanol + 3 O2
Not balanced or not checked.
Compounds:
- 4alpha-carboxy-4beta,14alpha-dimethyl-9beta,19-cyclo-5alpha-ergost-24(24(1))-en-3beta-ol (MNXM10245; chebi:142916), C31H49O3, charge -1, SMILES C=C(CC[C@@H](C)[C@H]1CC[C@@]2(C)[C@@H]3CC[C@H]4[C@](C)(C(=O)[O-])[C@@H](O)CC[C@@]45C[C@@]35CC[C@]12C)C(C)C
- Fe(III)-[cytochrome b5] (MNXM1090126; rheaG:10439)
- H2O (WATER; mnx:WATER), H2O, charge 0, SMILES [H]O[H]
- Fe(II)-[cytochrome b5] (MNXM1090125; rheaG:10438)
- 24-methylenecycloartanol (MNXM1108276; chebi:1307), C31H52O, charge 0, SMILES C=C(CC[C@@H](C)[C@H]1CC[C@@]2(C)[C@@H]3CC[C@H]4C(C)(C)[C@@H](O)CC[C@@]45C[C@@]35CC[C@]12C)C(C)C
- O2 (MNXM735438; chebi:15379), O2, charge 0, SMILES O=O
EC numbers: 1.14.18.10 (plant 4,4-dimethylsterol C-4alpha-methyl-monooxygenase)

The same reaction in each source database:
- Rhea 58832: 24-methylenecycloartanol + 6 Fe(II)-[cytochrome b5] + 3 O2 + 5 H(+) = 4alpha-carboxy-4beta,14alpha-dimethyl-9beta,19-cyclo-5alpha-ergost-24(24(1))-en-3beta-ol + 6 Fe(III)-[cytochrome b5] + 4 H2O
